Pathway: tetrahydrofolate biosynthesis
Organism: Citrobacter freundii

Class: Cofactor biosynthesis

Sub-pathway: 5,6,7,8-tetrahydrofolate from 7,8-dihydrofolate
Step 1 of 1: Dihydrofolate reductase, gene folA, UniProt P31073, EC 1.5.1.3
  (6S)-5,6,7,8-tetrahydrofolate + NADP(+) = 7,8-dihydrofolate + NADPH + H(+) [RHEA:15009]
  Function: Key enzyme in folate metabolism. Catalyzes an essential reaction for de novo glycine and purine synthesis, and for DNA precursor synthesis (By similarity).
